relugolix
Homo sapiens, Comparative Toxicogenomics Database, MeSH C561634

Interactions in context:
- relugolix binds to and results in decreased activity of GNRHR protein (PMID 21657270)
